EC 2.3.2.32: cullin-RING-type E3 NEDD8 transferase (BRENDA)
Synonyms: Cul2, cullin 2-RBX1 E3 ligase, cullin-2, DCN-1, Dcn1, DCN1-like protein 5, Dcn1p, DCNL5, DCUN1D1, DCUN1D5, HRT1, Nedd8 E3 ligase, RBX-1, RBX1, ROC1, SCCRO
MetaCyc pathways: protein NEDDylation

Onel, M.; Sumbul, F.; Liu, J.; Nussinov, R.; Haliloglu, T. Cullin neddylation may allosterically tune polyubiquitin chain length and topology (2017), Biochem. J., 474, 781-795 .
Organisms: Homo sapiens
Protein: RBX1 (P62877)
Natural substrates and products: [E2 NEDD8-conjugating enzyme]-S-[NEDD8-protein]-yl-L-cysteine + [cullin]-L-lysine -> [E2 NEDD8-conjugating enzyme]-L-cysteine + [cullin]-N6-[NEDD8-protein]-yl-L-lysine
Names used: RBX1

Duda, D.; Borg, L.; Scott, D.; Hunt, H.; Hammel, M.; Schulman, B. Structural insights into NEDD8 activation of Cullin-RING ligases conformational control of conjugation (2008), Cell, 134, 995-1006 .
Organisms: Homo sapiens
Natural substrates and products: [E2 NEDD8-conjugating enzyme]-S-[NEDD8-protein]-yl-L-cysteine + [cullin]-L-lysine -> [E2 NEDD8-conjugating enzyme]-L-cysteine + [cullin]-N6-[NEDD8-protein]-yl-L-lysine
Crystal structure: hanging drop vapor diffusion method, using 2% (w/v) PEG3350, 0.1M HEPES, 0.2 M L-Pro, pH 8.0
Purification: glutathione affinity column chromatography
Names used: RBX1

Dharmasiri, S.; Dharmasiri, N.; Hellmann, H.; Estelle, M. The RUB/Nedd8 conjugation pathway is required for early development in Arabidopsis (2003), EMBO J., 22, 1762-1770 .
Organisms: Arabidopsis thaliana
Natural substrates and products: [E2 NEDD8-conjugating enzyme]-S-[NEDD8-protein]-yl-L-cysteine + [cullin 1]-L-lysine -> [E2 NEDD8-conjugating enzyme]-L-cysteine + [cullin 1]-N6-[NEDD8-protein]-yl-L-lysine
Function: metabolism (the enzyme functions as an E3 for related-to-ubiquitin protein modification of cullin 1)
Names used: RBX1

Bagchi, R.; Melnyk, C.; Christ, G.; Winkler, M.; Kirchsteiner, K.; Salehin, M.; Mergner, J.; Niemeyer, M.; Schwechheimer, C.; Calderón Villalobos, L.; Estelle, M. The Arabidopsis ALF4 protein is a regulator of SCF E3 ligases (2018), EMBO J., 37, 255-268 .
Organisms: Arabidopsis thaliana
Substrates and products: ALF4 binds to the enzyme and inhibits the activity of SCFTIR1, an E3 ligase responsible for degradation of the Aux/IAA transcriptional repressors
Names used: RBX1 (Ring Box 1, gene name)

Kamura, T.; Conrad, M.; Yan, Q.; Conaway, R.; Conaway, J. The Rbx1 subunit of SCF and VHL E3 ubiquitin ligase activates Rub1 modification of cullins Cdc53 and Cul2 (1999), Genes Dev., 13, 2928-2933 .
Organisms: Homo sapiens
Natural substrates and products: [E2 NEDD8-conjugating enzyme]-S-[NEDD8-protein]-yl-L-cysteine + [cullin 2]-L-lysine -> [E2 NEDD8-conjugating enzyme]-L-cysteine + [cullin 2]-N6-[NEDD8-protein]-yl-L-lysine; [E2 NEDD8-conjugating enzyme]-S-[NEDD8-protein]-yl-L-cysteine + [cullin Cdc53]-L-lysine -> [E2 NEDD8-conjugating enzyme]-L-cysteine + [cullin Cdc53]-N6-[NEDD8-protein]-yl-L-lysine
Substrates and products: Rbx1 is a subunit of the related SCF (Skp1-Cdc53/Cul1-F-box protein) and von Hippel-Lindau (VHL) tumor suppressor (elongin BC-Cul2-VHL) E3 ubiquitin ligase complexes, where it functions as a component of Cdc53/Rbx1 and Cul2/ Rbx1 modules that activate ubiquitination of target proteins by the E2 ubiquitin-conjugating enzymes Cdc34 and Ubc5
Function: metabolism (the Rbx1 subunit of SCF and VHL E3 ubiquitin ligase activates Rub1 modification of cullins Cdc53 and Cul2)
Names used: RBX1

Kim, A.; Bommelje, C.; Lee, B.; Yonekawa, Y.; Choi, L.; Morris, L.; Huang, G.; Kaufman, A.; Ryan, R.; Hao, B.; Ramanathan, Y.; Singh, B. SCCRO (DCUN1D1) is an essential component of the E3 complex for neddylation (2008), J. Biol. Chem., 283, 33211-33220 .
Organisms: Mus musculus
Natural substrates and products: [E2 NEDD8-conjugating enzyme]-S-[NEDD8-protein]-yl-L-cysteine + [cullin 1]-L-lysine -> [E2 NEDD8-conjugating enzyme]-L-cysteine + [cullin 1]-N6-[NEDD8-protein]-yl-L-lysine; [E2 NEDD8-conjugating enzyme]-S-[NEDD8-protein]-yl-L-cysteine + [cullin 3]-L-lysine -> [E2 NEDD8-conjugating enzyme]-L-cysteine + [cullin 3]-N6-[NEDD8-protein]-yl-L-lysine
Function: metabolism (the enzyme is an important component of the neddylation E3 complex that functions to recruit charged E2 and is involved in the release of inhibitory effects of CAND1 on cullin-RING ligase E3 complex assembly and activity. The enzyme binds to the components of the neddylation pathway (cullin-ROC1, Ubc12, and CAND1) and augments but is not required for cullin neddylation)
Names used: DCUN1D1; SCCRO

Huang, G.; Kaufman, A.; Ramanathan, Y.; Singh, B. SCCRO (DCUN1D1) promotes nuclear translocation and assembly of the neddylation E3 complex (2011), J. Biol. Chem., 286, 10297-10304 .
Organisms: Homo sapiens
Natural substrates and products: [E2 NEDD8-conjugating enzyme]-S-[NEDD8-protein]-yl-L-cysteine + [cullin 1]-L-lysine -> [E2 NEDD8-conjugating enzyme]-L-cysteine + [cullin 1]-N6-[NEDD8-protein]-yl-L-lysine
Function: metabolism (in the nucleus, SCCRO enhances recruitment of Ubc12 to cullin 1 to promote neddylation. The enzyme facilitates the subcellular localization of neddylation components, which is required for cullin neddylation in vivo); physiological function (the enzyme enhances cell proliferation by promoting cullin neddylation)
Localisation: nucleus
Cloning: expressed in MEF cells
Names used: Dcn1; DCUN1D1; SCCRO

Kurz, T.; Chou, Y.; Willems, A.; Meyer-Schaller, N.; Hecht, M.; Tyers, M.; Peter, M.; Sicheri, F. Dcn1 functions as a scaffold-type E3 ligase for cullin neddylation (2008), Mol. Cell., 29, 23-35 .
Organisms: Saccharomyces cerevisiae
Protein: DCN1 (Q12395)
Natural substrates and products: [E2 NEDD8-conjugating enzyme]-S-[NEDD8-protein]-yl-L-cysteine + [cullin Cdc53]-L-lysine -> [E2 NEDD8-conjugating enzyme]-L-cysteine + [cullin Cdc53]-N6-[NEDD8-protein]-yl-L-lysine
Variants: A253R (inactive); A253R/D259A (inactive); D226A (inactive); D226A/A253R (inactive); D226A/A253R/D259A (inactive); D226A/D259A (inactive); D259A (inactive)
Crystal structure: hanging drop vapor diffusion method, using 400 mM ammonium acetate, 30% (w/v) PEG4000, and 0.1 M trisodium citrate (pH 5.6) at 20°C
Cloning: expressed in Escherichia coli BL21(DE3) cells
Purification: HiTrap column chromatography
Names used: Dcn1; Nedd8 E3 ligase

Scott, D.; Monda, J.; Grace, C.; Duda, D.; Kriwacki, R.; Kurz, T.; Schulman, B. A dual E3 mechanism for Rub1 ligation to Cdc53 (2010), Mol. Cell., 39, 784-796 .
Organisms: Saccharomyces cerevisiae
Natural substrates and products: the enzyme Hrt1 is a RING-type E3 for Rub1 ligation to Cdc53; [E2 NEDD8-conjugating enzyme]-S-[NEDD8-protein]-yl-L-cysteine + [cullin]-L-lysine -> [E2 NEDD8-conjugating enzyme]-L-cysteine + [cullin]-N6-[NEDD8-protein]-yl-L-lysine
Cloning: expressed in Escherichia coli or insect cells
Names used: HRT1

Xu, J.; Li, L.; Yu, G.; Ying, W.; Gao, Q.; Zhang, W.; Li, X.; Ding, C.; Jiang, Y.; Wei, D.; Duan, S.; Lei, Q.; Li, P.; Shi, T.; Qian, X.; Qin, J.; Jia, L. The neddylation-cullin 2-RBX1 E3 ligase axis targets tumor suppressor RhoB for degradation in liver cancer (2015), Mol. Cell. Proteomics, 14, 499-509 .
Organisms: Homo sapiens
Natural substrates and products: [E2 NEDD8-conjugating enzyme]-S-[NEDD8-protein]-yl-L-cysteine + [cullin 2]-L-lysine -> [E2 NEDD8-conjugating enzyme]-L-cysteine + [cullin 2]-N6-[NEDD8-protein]-yl-L-lysine
Function: malfunction (down-regulation of RBX1 significantly induces RhoB accumulation and blocks tumor suppressor RhoB degradation in the presence of cycloheximide)
Source tissue: A-549 cell; HCT-116 cell; Hep-G2 cell; Huh-7 cell; MCF-7 cell; MiaPaCa-2 cell; umbilical vein endothelial cell
Names used: cullin 2-RBX1 E3 ligase; RBX1

Sakata, E.; Yamaguchi, Y.; Miyauchi, Y.; Iwai, K.; Chiba, T.; Saeki, Y.; Matsuda, N.; Tanaka, K.; Kato, K. Direct interactions between NEDD8 and ubiquitin E2 conjugating enzymes upregulate cullin-based E3 ligase activity (2007), Nat. Struct. Mol. Biol., 14, 167-168 .
Organisms: Homo sapiens
Natural substrates and products: [E2 NEDD8-conjugating enzyme]-S-[NEDD8-protein]-yl-L-cysteine + [cullin-1]-L-lysine -> [E2 NEDD8-conjugating enzyme]-L-cysteine + [cullin-1]-N6-[NEDD8-protein]-yl-L-lysine
Names used: RBX1; ROC1

Rahighi, S.; Dikic, I. Conformational flexibility and rotation of the RING domain in activation of cullin-RING ligases (2011), Nat. Struct. Mol. Biol., 18, 863-865 .
Organisms: Homo sapiens
Natural substrates and products: [E2 NEDD8-conjugating enzyme]-S-[NEDD8-protein]-yl-L-cysteine + [cullin 1]-L-lysine720 -> [E2 NEDD8-conjugating enzyme]-L-cysteine + [cullin 1]-N6-[NEDD8-protein]-yl-L-lysine720
Substrates and products: [E2 NEDD8-conjugating enzyme]-S-[NEDD8-protein]-yl-L-cysteine + [cullin 1]-L-lysine720 -> [E2 NEDD8-conjugating enzyme]-L-cysteine + [cullin 1]-N6-[NEDD8-protein]-yl-L-lysine720
Names used: RBX-1

Kurz, T.; Özlü, N.; Rudolf, F.; ORourke, S.; Luke, B.; Hofmann, K.; Hyman, A.; Bowerman, B.; Peter, M. The conserved protein DCN-1/Dcn1p is required for cullin neddylation in C. elegans and S. cerevisiae (2005), Nature, 435, 1257-1261 .
Organisms: Caenorhabditis elegans, Saccharomyces cerevisiae
Protein: Bristol strain N2 [Caenorhabditis elegans]
Natural substrates and products: [E2 NEDD8-conjugating enzyme]-S-[NEDD8-protein]-yl-L-cysteine + [cullin Cdc53]-L-lysine -> [E2 NEDD8-conjugating enzyme]-L-cysteine + [cullin Cdc53]-N6-[NEDD8-protein]-yl-L-lysine [Saccharomyces cerevisiae, Caenorhabditis elegans]
Subunits: x * 83000, SDS-PAGE [Saccharomyces cerevisiae, Caenorhabditis elegans]
Names used: DCN-1 [Caenorhabditis elegans]; Dcn1p [Saccharomyces cerevisiae]

Gray, W.; Hellmann, H.; Dharmasiri, S.; Estelle, M. Role of the Arabidopsis RING-H2 protein RBX1 in RUB modification and SCF function (2002), Plant Cell, 14, 2137-2144 .
Organisms: Arabidopsis thaliana
Natural substrates and products: [E2 NEDD8-conjugating enzyme]-S-[NEDD8-protein]-yl-L-cysteine + [cullin]-L-lysine -> [E2 NEDD8-conjugating enzyme]-L-cysteine + [cullin]-N6-[NEDD8-protein]-yl-L-lysine
Function: metabolism (the function of RBX1 is to bind the ubiquitin-conjugating enzyme E2 and bring it into close proximity with the E3 substrate); physiological function (overexpression of RBX1 increases protein RUB modification of cullin-1. This effect is associated with reduced auxin response and severe growth defects)
Source tissue: flower; leaf; meristem; root; shoot
Cloning: expressed in Escherichia coli
Names used: RBX1

Monda, J.; Scott, D.; Miller, D.; Lydeard, J.; King, D.; Harper, J.; Bennett, E.; Schulman, B. Structural conservation of distinctive N-terminal acetylation-dependent interactions across a family of mammalian NEDD8 ligation enzymes (2013), Structure, 21, 42-53 .
Organisms: Homo sapiens
Natural substrates and products: [E2 NEDD8-conjugating enzyme]-S-[NEDD8-protein]-yl-L-cysteine + [cullin-1]-L-lysine -> [E2 NEDD8-conjugating enzyme]-L-cysteine + [cullin-1]-N6-[NEDD8-protein]-yl-L-lysine
Names used: RBX1